Imipramine
Homo sapiens, Comparative Toxicogenomics Database, MeSH D007099

Imipramine results in increased expression of mRNA:
- ASAH1, ASNS, DEPP1, FABP1, FNDC4, GDPD3, HPN, INHBE, LSS, NR0B2, NUPR1, SERPINA3, WIPI1 (PMID 15342952)
- HMGCS1, SCD (PMID 16324787)
- DNAJC5 (PMID 11257428)
- TMPRSS2 (PMID 32808185)

Imipramine results in decreased activity of protein:
- CYP3A4, SLCO1B1, SLCO1B3 (PMID 39023798)
- ACHE (PMID 25522658)
- GSTP1 (PMID 15094841)
- HSF1 (PMID 34170685)
- KCNH2 (PMID 24052561)
- SLC47A1 (PMID 16928787)

Imipramine results in decreased expression of mRNA:
- GRIN1, SHANK2 (PMID 34748853)
- SLC2A3, TAGLN (PMID 15342952)
- ACE2 (PMID 32808185)

Imipramine results in increased activity of protein:
- CASP3, CASP7 (PMID 22700542)

Imipramine results in decreased expression of protein:
- ADRB2 (PMID 10618463)

Imipramine binds to protein:
- ALB (PMID 20956006)

Imipramine results in increased expression of protein:
- DNAJC5 (PMID 11257428)

Imipramine binds to protein alternative form:
- ORM2 (PMID 8946472)

Imipramine results in increased cleavage of protein:
- PARP1 (PMID 10487422)

Interactions in context:
- Imipramine inhibits the reaction [asoxime chloride inhibits the reaction [cyclohexyl methylphosphonofluoridate results in decreased activity of ACHE protein]] (PMID 25522658)
- Imipramine inhibits the reaction [asoxime chloride inhibits the reaction [Sarin results in decreased activity of ACHE protein]] (PMID 25522658)
- Imipramine inhibits the reaction [Obidoxime Chloride metabolite results in decreased activity of ACHE protein] (PMID 25522658)
- Imipramine promotes the reaction [Obidoxime Chloride inhibits the reaction [Sarin results in decreased activity of ACHE protein]] (PMID 25522658)
- Imipramine results in increased cleavage of and results in increased activity of CASP3 protein (PMID 10487422)
- Palmitic Acid promotes the reaction [Imipramine results in increased activity of CASP3 protein] (PMID 22700542)
- Palmitic Acid promotes the reaction [Imipramine results in increased activity of CASP7 protein] (PMID 22700542)
- CYP1A2 protein affects the metabolism of Imipramine (PMID 15286053)
- CYP1A2 protein results in decreased methylation of and results in increased activity of Imipramine (PMID 15922009)
- CYP1A2 protein results in increased metabolism of Imipramine (PMID 11714871)
- Imipramine inhibits the reaction [Resveratrol results in decreased activity of CYP1A2 protein] (PMID 11714871)
- Organophosphorus Compounds inhibits the reaction [CYP1A2 protein results in decreased methylation of and results in increased activity of Imipramine] (PMID 15922009)
- CYP2C19 protein affects the metabolism of Imipramine (PMID 15286053)
- CYP2C19 protein results in decreased methylation of and results in increased activity of Imipramine (PMID 15922009)
- Organophosphorus Compounds inhibits the reaction [CYP2C19 protein results in decreased methylation of and results in increased activity of Imipramine] (PMID 15922009)
- CYP2D6 protein affects the metabolism of Imipramine (PMID 15286053)
- CYP3A4 protein results in decreased methylation of and results in increased activity of Imipramine (PMID 15922009)
- Organophosphorus Compounds inhibits the reaction [CYP3A4 protein results in decreased methylation of and results in increased activity of Imipramine] (PMID 15922009)
- Imipramine binds to and results in decreased activity of KCNH1 protein (PMID 18497958)
- Imipramine binds to and results in decreased activity of KCNH2 protein (PMID 15272206)
- Imipramine inhibits the reaction [KCNH2 protein results in increased transport of Thallium] (PMID 19583963, 21158687)
- Chlorpromazine inhibits the reaction [Imipramine binds to ORM2 protein alternative form] (PMID 8946472)
- Dipyridamole inhibits the reaction [Imipramine binds to ORM2 protein alternative form] (PMID 8946472)
- Disopyramide inhibits the reaction [Imipramine binds to ORM2 protein alternative form] (PMID 8946472)
- Lidocaine inhibits the reaction [Imipramine binds to ORM2 protein alternative form] (PMID 8946472)
- Methadone inhibits the reaction [Imipramine binds to ORM2 protein alternative form] (PMID 8946472)
- Progesterone inhibits the reaction [Imipramine binds to ORM2 protein alternative form] (PMID 8946472)
- Imipramine inhibits the reaction [Buspirone results in increased expression of POMC protein] (PMID 19762159)
- Imipramine inhibits the reaction [SLC22A1 protein results in increased uptake of Metformin] (PMID 25106415)
- Imipramine inhibits the reaction [SLC22A1 protein results in increased uptake of Quercetin] (PMID 24947867)
- Imipramine inhibits the reaction [SLC22A1 protein results in increased uptake of Tetraethylammonium] (PMID 25106415)
- Imipramine inhibits the reaction [SLC22A2 protein polymorphism results in increased uptake of 4-(4-dimethylaminostyryl)-1-methylpyridinium] (PMID 21599003)
- Imipramine inhibits the reaction [SLC22A2 protein results in increased uptake of 4-(4-dimethylaminostyryl)-1-methylpyridinium] (PMID 21599003)
- Imipramine inhibits the reaction [SLC22A3 protein results in increased uptake of 1-Methyl-4-phenylpyridinium] (PMID 21697722)
- Imipramine inhibits the reaction [SLC22A3 protein results in increased uptake of 1-Methyl-4-phenylpyridinium analog] (PMID 10966924)
- Imipramine inhibits the reaction [SLC22A3 protein results in increased uptake of Metformin] (PMID 21697722)
- Imipramine inhibits the reaction [SLC47A1 protein results in increased uptake of 4-(4-dimethylaminostyryl)-1-methylpyridinium] (PMID 21599003)
- Imipramine results in increased cleavage of and results in increased activity of SREBF1 protein (PMID 16324787)
- Imipramine results in increased cleavage of and results in increased activity of SREBF2 protein (PMID 16324787)
- Finasteride inhibits the reaction [UGT1A4 protein results in increased glucuronidation of Imipramine] (PMID 25448279)
- UGT1A4 protein affects the metabolism of Imipramine (PMID 15286053)
- UGT1A4 protein results in increased glucuronidation of Imipramine (PMID 14570768, 25448279, 9264550)
- UGT1A4 protein SNP results in increased glucuronidation of Imipramine (PMID 15708967)

Effects on cell and tissue processes:
- Imipramine results in increased apoptotic DNA fragmentation, in T-Lymphocytes, Cells, Cultured (PMID 9669204)
- Aurintricarboxylic Acid inhibits the reaction [Imipramine results in increased apoptotic process], in Lymphocytes (PMID 9443068)
- Cycloheximide promotes the reaction [Imipramine results in increased apoptotic process], in Lymphocytes (PMID 9443068)
- Dactinomycin promotes the reaction [Imipramine results in increased apoptotic process], in Lymphocytes (PMID 9443068)
- Glutathione inhibits the reaction [Imipramine results in increased apoptotic process], in Lymphocytes (PMID 9443068)
- IL2 protein inhibits the reaction [Imipramine results in increased apoptotic process], in Lymphocytes (PMID 9443068)
- Imipramine results in increased apoptotic process, in Lymphocytes (PMID 9443068)
- Imipramine results in increased apoptotic process, in HL-60 Cells (PMID 10487422)
- Imipramine results in increased apoptotic process, in T-Lymphocytes, Cells, Cultured (PMID 9669204)
- Imipramine results in increased cell death, in Colon, Cell Line, Tumor, HT29 Cells (PMID 16753142)
- Imipramine affects cellular calcium ion homeostasis, in Neurons, Cell Line, Tumor (PMID 34748853)
- [Imipramine affects cellular calcium ion homeostasis] which results in increased abundance of Calcium, in Neurons, Cell Line, Tumor (PMID 34748853)
- Imipramine results in decreased cellular metabolic process, in Neurons, Cell Line, Tumor (PMID 34748853)
- CYP2C19 mRNA promotes the reaction [Imipramine results in increased negative regulation of cell population proliferation], in HEK293 Cells (PMID 29555536)
- Imipramine results in increased negative regulation of cell population proliferation, in HEK293 Cells (PMID 29555536)
- Imipramine results in increased negative regulation of oxygen metabolic process, in Hepatocytes, Cell Line, Tumor (PMID 35748891)
- Imipramine affects reactive oxygen species metabolic process, in Neurons, Cell Line, Tumor (PMID 34748853)
- [Imipramine affects reactive oxygen species metabolic process] which results in decreased abundance of Reactive Oxygen Species, in Neurons, Cell Line, Tumor (PMID 34748853)
- Imipramine results in increased regulation of blood pressure, in Cardiovascular System (PMID 15536462, 2268689, 7116765)
- Imipramine results in increased regulation of blood pressure, in Heart (PMID 8473716)
- Ethanol inhibits the reaction [Imipramine results in decreased regulation of heart rate], in Cardiovascular System (PMID 2050169)
- Imipramine results in decreased regulation of heart rate, in Cardiovascular System (PMID 2050169)
- Imipramine results in decreased regulation of heart rate, in Heart (PMID 7116765)
- Imipramine results in increased regulation of heart rate (PMID 2268689)
- Imipramine results in increased regulation of heart rate, in Heart (PMID 15536462, 16601647, 3680604)
- Imipramine results in increased response to oxidative stress, in HL-60 Cells (PMID 10487422)
